EC 6.1.1.3: threonine-tRNA ligase (BRENDA) (part 5 of 6)
Reaction: ATP + L-threonine + tRNAThr = AMP + diphosphate + L-threonyl-tRNAThr

Variants (continued):
- E458D (site-directed mutagenesis, the sensitivity of the mutant enzyme to borrelidin is reduced markedly compared to wild-type, mutant shows decreased apparent rate constants); Escherichia coli [Li 2014]
- E600A (modified interation of anticodon loop/C-ter domain, 710fold increased activity); Escherichia coli [Caillet 2003]
- G459D (site-directed mutagenesis, the sensitivity of the mutant enzyme to borrelidin is reduced markedly compared to wild-type, mutant shows decreased apparent rate constants); Escherichia coli [Li 2014]
- H186A (site-directed mutagenesis, the mutant does not show oxidation of Cys182 by H2O2 and only partially by NaOCl); Escherichia coli [Wu 2014]
- H186G (site-directed mutagenesis, the mutant EcThrRS strongly supports growth of a yeast thrS deletion strain (ScDELTAthrS)); Escherichia coli [Zhou 2016]
- H309A (site-directed mutagenesis, mutant shows highly increased Ki for inhibitor borrelidin compared to the wild-type enzyme); Escherichia coli [Ruan 2005]
- H337A (site-directed mutagenesis, mutant shows increased Ki for inhibitor borrelidin compared to the wild-type enzyme); Escherichia coli [Ruan 2005]
- H385A (site-directed mutagenesis, the mutant shows altered substrate specificity, overview); Escherichia coli K-12 [Caillet 2007]
- H385N (site-directed mutagenesis, the mutant shows altered substrate specificity, overview); Escherichia coli K-12 [Caillet 2007]
- H385Y (site-directed mutagenesis, the mutant shows altered substrate specificity, overview); Escherichia coli K-12 [Caillet 2007]
- H73A (site-directed mutagenesis, the mutant does not show oxidation of Cys182 by H2O2 and NaOCl); Escherichia coli [Wu 2014]
- H73A (site-directed mutagenesis, the mutant shows altered substrate specificity compared to the wild-type enzyme, and a 2fold higher rate of ATP consumption relative to the rate of Ser-tRNAThr synthesis); Escherichia coli [Minajigi 2010]
- H73A/H309A (site-directed mutagenesis, the mutant shows altered substrate specificity compared to the wild-type enzyme, and a 2fold higher rate of ATP consumption relative to the rate of Ser-tRNAThr synthesis); Escherichia coli [Minajigi 2010]
- H73A/H77A (charging of tRNAThr with serine, mutant is no longer able to deacetylate Ser-tRNAThr); Escherichia coli [Dock-Bregeon 2000]
- H77A (site-directed mutagenesis, the mutant shows oxidation of Cys182 by H2O2 and NaOCl); Escherichia coli [Wu 2014]
- H83A (site-directed mutagenesis, the mutant possesses the editing activity albeit with a slower rate compared to the wild-type enzyme); Pyrococcus abyssi [Hussain 2006]
- H9A/H13A (site-directed mutagenesis, the post-transfer editing of MmThrRS mutant H9A/H13A is reduced compared with that of wild-type MmThrRS, the in vivo mutation of more crucial residues is required to abolish the post-transfer editing); Mesomycoplasma mobile [Zhou 2016]
- H9A/H13A/K86A/D117A/C119A/H123A (site-directed mutagenesis, the post-transfer editing of mutant MmThrRS-N2M is completely lost); Mesomycoplasma mobile [Zhou 2016]
- K121A (no expression for the alanine mutant); Pyrococcus abyssi [Hussain 2006]
- K121M (site-directed mutagenesis, substitution of Lys121 to serine does not abolish Ser-tRNAThr deacylation activity); Pyrococcus abyssi [Hussain 2006]
- K121S (site-directed mutagenesis, substitution of Lys121 to serine results in a complete abolition of Ser-tRNAThr deacylation activity); Pyrococcus abyssi [Hussain 2006]
- K136A (site-directed mutagenesis, the mutant EcThrRS supports growth of a yeast thrS deletion strain (ScDELTAthrS)); Escherichia coli [Zhou 2016]
- K136E (site-directed mutagenesis, the mutant does not support growth of a yeast thrS deletion strain (ScDELTAthrS)); Escherichia coli [Zhou 2016]
- K136R (site-directed mutagenesis, the mutant EcThrRS supports growth of a yeast thrS deletion strain (ScDELTAthrS)); Escherichia coli [Zhou 2016]
- K246A (modified interation of acceptor stem and catalytic domain, 2.9fold increased activity); Escherichia coli [Caillet 2003]
- K249A (modified interation of acceptor stem and catalytic domain, 3.5fold increased activity); Escherichia coli [Caillet 2003]
- K408A (the mutant shows about wild type catalytic efficiency for tRNAThr1); Saccharomyces cerevisiae [Ling 2012b]
- K440A (the mutant shows increased catalytic efficiency compared to the wild type enzyme); Saccharomyces cerevisiae [Ling 2012b]
- K577A (modified interation of anticodon loop/C-ter domain, 118fold increased activity); Escherichia coli [Caillet 2003]
- L489W (site-directed mutagenesis, mutant has a reduced space of the hydrophobic cluster near the active site resulting in a 1500fold increase in Ki for inhibitor borrelidin compared to the wild-type enzyme); Escherichia coli [Ruan 2005]
- M129K (site-directed mutagenesis, the mutant shows binding not only to L-serine but also to a variety of other L-amino acids that are tested in addition to binding to various D-amino acids, overview); Pyrococcus abyssi [Hussain 2006]
- N324A (modified interation of cross-subunit contacts, 3.5fold increased activity); Escherichia coli [Caillet 2003]
- N356A (the mutant shows increased catalytic efficiency compared to the wild type enzyme); Saccharomyces cerevisiae [Ling 2012b]
- N359A (the mutant shows increased catalytic efficiency compared to the wild type enzyme); Saccharomyces cerevisiae [Ling 2012b]
- N400A (the mutant shows increased catalytic efficiency compared to the wild type enzyme); Saccharomyces cerevisiae [Ling 2012b]
- N432A (the mutant shows reduced catalytic efficiency compared to the wild type enzyme); Saccharomyces cerevisiae [Ling 2012b]
- N432A (the mutant shows weaker binding for tRNAThr1 and displays increased Km for tRNAThr2 as well); Saccharomyces cerevisiae [Ling 2012b]
- N502A (modified interation of cross-subunit contacts, 2.1fold increased activity); Escherichia coli [Caillet 2003]
- N575A (modified interation of anticodon loop/C-ter domain, 9.4fold increased activity); Escherichia coli [Caillet 2003]
- P296A (site-directed mutagenesis, mutant shows a similar Ki for inhibitor borrelidin compared to the wild-type enzyme); Escherichia coli [Ruan 2005]
- P296S (site-directed mutagenesis, mutant shows slightly increased Ki for inhibitor borrelidin compared to the wild-type enzyme); Escherichia coli [Ruan 2005]
- P335A (site-directed mutagenesis, mutant shows increased Ki for inhibitor borrelidin compared to the wild-type enzyme); Escherichia coli [Ruan 2005]
- P424K (site-directed mutagenesis, the sensitivity of the mutant enzyme to borrelidin is reduced markedly compared to wild-type, the mutant shows decreased apparent rate constants); Escherichia coli [Li 2014]
- P464A (site-directed mutagenesis, mutant shows a similar Ki for inhibitor borrelidin compared to the wild-type enzyme); Escherichia coli [Ruan 2005]
- Q362A (the mutant displays increased Km values for tRNAThr2); Saccharomyces cerevisiae [Ling 2012b]
- Q502R (identification of the zebrafish cq16 mutant gene encoding threonyl-tRNA synthetase (tars) with a missense mutation. The abnormal branching of intersegmental vessels is caused by the increased expression of vascular endothelial growth factor A (vegfa) in tarscq16 mutant. Inhibition of Vegf signaling suppresses the abnormal vascular branching observed in tarscq16 mutant); Danio rerio [Cao 2016]
- R282A (site-directed mutagenesis, mutant shows a similar Ki for inhibitor borrelidin compared to the wild-type enzyme); Escherichia coli [Ruan 2005]
- R349A (modified interation of cross-subunit contacts, 42fold increased activity); Escherichia coli [Caillet 2003]
- R434A (the mutant shows weaker binding for tRNAThr1 only); Saccharomyces cerevisiae [Ling 2012b]
- R439A (the mutant shows weaker binding for tRNAThr1 and displays increased Km for tRNAThr2 as well); Saccharomyces cerevisiae [Ling 2012b]
- R583H (modified interation of anticodon loop/C-ter domain, no activity); Escherichia coli [Caillet 2003]
- R583H (site-directed mutagenesis, the mutant shows altered substrate specificity, overview); Escherichia coli K-12 [Caillet 2007]
- R609A (modified interation of anticodon loop/C-ter domain, 35fold activity); Escherichia coli [Caillet 2003]
- S347A (modified interation of cross-subunit contacts, similar to the wild-type); Escherichia coli [Caillet 2003]
- S367A (modified interation of acceptor stem and catalytic domain, 11fold increased activity); Escherichia coli [Caillet 2003]
- S409E (the mutant shows about wild type catalytic efficiency for tRNAThr1); Saccharomyces cerevisiae [Ling 2012b]
- S429A (site-directed mutagenesis, mutant shows a similar Ki for inhibitor borrelidin compared to the wild-type enzyme); Escherichia coli [Ruan 2005]
- T307A (site-directed mutagenesis, mutant shows increased Ki for inhibitor borrelidin compared to the wild-type enzyme); Escherichia coli [Ruan 2005]
- T357A (the mutant displays increased Km values for tRNAThr2); Saccharomyces cerevisiae [Ling 2012b]
- W434Y (reduced activity, Trp434 is involved in conformational changes during substrate binding); Escherichia coli [Bovee 2003]
- Y120A (site-directed mutagenesis, the mutation has no effect on the deacylation activity); Pyrococcus abyssi [Hussain 2006]
- Y173D (site-directed mutagenesis, the mutant has a modest reduction in its aminoacylation activity compared to wild-type, and its post-transfer editing activity is abolished); Escherichia coli [Zhou 2016]
- Y173R (site-directed mutagenesis, the mutant has a modest reduction in its aminoacylation activity compared to wild-type, and its post-transfer editing activity is abolished); Escherichia coli [Zhou 2016]
- Y205F (modified interation of acceptor stem and N-terminal domain, 7.7fold increased activity); Escherichia coli [Caillet 2003]
- Y219F (modified interation of acceptor stem and N-terminal domain, similar to the wild-type); Escherichia coli [Caillet 2003]
- Y313A (site-directed mutagenesis, mutant shows a similar Ki for inhibitor borrelidin compared to the wild-type enzyme); Escherichia coli [Ruan 2005]
- Y348F (modified interation of cross-subunit contacts, 6.5fold increased activity); Escherichia coli [Caillet 2003]
- Y405A (the mutant displays increased Km values for tRNAThr2); Saccharomyces cerevisiae [Ling 2012b]

Subunits:
- enzyme domain structure, threonyl-tRNA synthetase (ThrRS) contains multiple domains, including an N2 editing domain, overview; Mycoplasma capricolum, Escherichia coli, Mesomycoplasma mobile [Zhou 2016]
- mitochondrial ThrRS (ScmtThrRS), encoded by the MST1 gene, is devoid of an editing domain, and consists only of the aminoacylation catalytic core connected to the C-terminal tRNA binding domain (CTD). Domain organization of the enzyme, overview; Saccharomyces cerevisiae [Zhou 2014]
- structure schematic model; Aeropyrum pernix [Nagaoka 2003]
- the N-terminal enzyme domain is responsible for editing; Saccharolobus solfataricus, Methanocaldococcus jannaschii [Korencic 2004]
- three-dimensional structure modeling of the N-terminal domain by fold recognition and sequence analysis, determination of substrate binding site and catalytic site; Methanosarcina mazei [Rigden 2004]
- x * 74472, sequence calculation; Brucella abortus [Li 2016]
- dimer; Escherichia coli [Zheltonosova 1994, Minajigi 2010]
- dimer (2 * 76000, SDS-PAGE); Escherichia coli [Hennecke 1977]
- dimer (2 * 77000, SDS-PAGE under denaturing conditions); Thermus thermophilus [Zheltonosova 1994]
- dimer (2 * 82000, SDS-PAGE); Saccharomyces pastorianus [Yamada 1978]
- dimer (2 * 85000, SDS-PAGE); Rattus norvegicus [Dignam 1980]
- dimer (2 * 86000, SDS-PAGE); Oryctolagus cuniculus [Fedorov 1987]
- dimer (crystal structure analysis); Escherichia coli [Wu 2014]
- dimer (the dimeric ecThrRS composed of two noncovalently bound monomers bound with ectRNAThr. The anticodon arm of the bound tRNA recognizes the C-terminal anticodon binding domain and acceptor arm interacts with both N-terminal domain and catalytic domain of monomer); Escherichia coli [Dutta 2018]
- homodimer; Aeropyrum pernix [Shimizu 2009]
- homodimer (ApThrRS-1 forms a homodimer of subunits which are related to each other by crystallographic twofold rotation symmetry along the a axis. The amino-acid residues at the interface interact with each other through hydrogen bonds and van der Waals contacts between the two subunits. This structural feature is consistent with the dimer formation of the class II ThrRSscrystal structure); Aeropyrum pernix [Shimizu 2008]
- homodimer (ApThrRS-2 might form a dimer between the editing domains, as the catalytic domain for dimerization is missing. This is consistent with the results of gel-filtration experiment, which shows that the molecular size of ApThrRS-2 is equivalent to twice that of the subunit); Aeropyrum pernix [Shimizu 2008]

Molecular weight:
- nucleotide and deduced amino acid sequence; Homo sapiens [Cruzen 1991]
- 150000 Da; Escherichia coli [Zheltonosova 1994]
- 150000 Da (gel filtration); Thermus thermophilus, Escherichia coli, Saccharomyces pastorianus [Zheltonosova 1994, Hennecke 1977, Yamada 1978]
- 154000 Da (sedimentation equilibrium measurement); Rattus norvegicus [Dignam 1980]
- 164000 Da (PAGE at different gel concentrations); Escherichia coli [Hennecke 1977]
- 170000 Da (gel filtration); Thermus thermophilus [Cura 1995]
- 195000 Da (mitochondrial, gel filtration); Bos taurus [Walker 1983]
- 206000 Da (cytoplasmic, gel filtration); Bos taurus [Walker 1983]
- 30860 Da (predicted from cDNA); Sulfurisphaera tokodaii [Shimizu 2008]
- 45000 Da (predicted from cDNA); Aeropyrum pernix [Shimizu 2008]
- 53120 Da (predicted from cDNA); Aeropyrum pernix [Shimizu 2008]
- 63110 Da (predicted from cDNA); Sulfurisphaera tokodaii [Shimizu 2008]
- 6600 Da (ThrRS-dual targeting peptide, determined by SDS-PAGE); Arabidopsis thaliana [Berglund 2009]
- 76000 Da (2 * 76000, SDS-PAGE); Escherichia coli [Hennecke 1977]
- 77000 Da (2 * 77000, SDS-PAGE under denaturing conditions); Thermus thermophilus [Zheltonosova 1994]
- 82000 Da (2 * 82000, SDS-PAGE); Saccharomyces pastorianus [Yamada 1978]
- 85000 Da (2 * 85000, SDS-PAGE); Rattus norvegicus [Dignam 1980]
- 86000 Da (2 * 86000, SDS-PAGE); Oryctolagus cuniculus [Fedorov 1987]

pH optimum:
- 7.2 (asay at); Pyrococcus abyssi [Hussain 2006]
- 7.2 (assay at); Escherichia coli, Saccharolobus solfataricus, Methanocaldococcus jannaschii, Saccharomyces cerevisiae, Candida albicans [Sankaranarayanan 2000, Korencic 2004, Su 2011, Ling 2010, Wu 2014]
- 7.4 (assay at); Escherichia coli [Li 2014]
- 7.4 (presteady-state, assay at); Escherichia coli [Ruan 2005]
- 7.5 (assay at); Cricetulus griseus, Oryctolagus cuniculus, Haloferax volcanii, Aeropyrum pernix, Saccharolobus solfataricus, Methanocaldococcus jannaschii, Archaeoglobus fulgidus, Halobacterium sp., Escherichia coli K-12, Mycoplasma capricolum, Escherichia coli, Mesomycoplasma mobile [Nathanson 2000, Nagaoka 2003, Ruan 2005, Caillet 2007, Zhou 2016]
- 7.5 (steady-state, assay at); Escherichia coli [Ruan 2005]
- 7.7 (aminoacylation assay at); Escherichia coli [Dock-Bregeon 2004]
- 7.7 (assay at); Staphylococcus aureus [Torres-Larios 2003]
- 8 (assay at); Escherichia coli [Minajigi 2011, Minajigi 2010]
- 8.4; Escherichia coli [Paetz 1973]
- 8.5 (assay at); Saccharomyces cerevisiae [Zhou 2014]

Temperature optimum:
- 30 °C (assay at); Escherichia coli, Mycoplasma capricolum, Mesomycoplasma mobile, Saccharomyces cerevisiae [Li 2014, Zhou 2016, Zhou 2014]
- 30 °C (presteady-state, assay at); Escherichia coli [Ruan 2005]
- 37 °C; Escherichia coli [Zheltonosova 1994]
- 37 °C (aminoacylation assay at); Escherichia coli [Dock-Bregeon 2004]
- 37 °C (assay at); Cricetulus griseus, Oryctolagus cuniculus, Escherichia coli, Aeropyrum pernix, Halobacterium sp., Pyrococcus abyssi, Saccharomyces cerevisiae, Candida albicans [Nathanson 2000, Sankaranarayanan 2000, Nagaoka 2003, Ruan 2005, Hussain 2006, Minajigi 2011, Minajigi 2010, Su 2011, Ling 2010, Wu 2014]
- 37 °C (steady-state, assay at); Escherichia coli [Ruan 2005]
- 50 °C (assay at); Haloferax volcanii [Nagaoka 2003]
- 55 °C (assay at); Saccharolobus solfataricus [Ruan 2005]
- 60 °C (assay at); Saccharolobus solfataricus, Methanocaldococcus jannaschii [Korencic 2004]
- 65 °C (assay at); Methanocaldococcus jannaschii, Archaeoglobus fulgidus [Ruan 2005]
- 70 °C; Thermus thermophilus [Zheltonosova 1994]

Thermal stability:
- threonine does not influence the rate of heat inactivation. ATP and tRNA labilize; Escherichia coli [Paetz 1973]
- 60 °C (12 min, incubation without substrates, 50% inactivation); Escherichia coli [Paetz 1973]

Storage:
- -70°C; Oryctolagus cuniculus [Fedorov 1987]
- -80°C, about 30% loss of activity; Rattus norvegicus [Dignam 1980]
- -80°C, stable for more than 18 months; Escherichia coli [Paetz 1973]
- 4°C; Thermus thermophilus [Zheltonosova 1994]

Crystal structure:
- complexed with an analog of Ser-AMP, sitting drop vapor diffusion method, using 0.1 M Na2HPO4/KH2PO4 (pH 6.2), 0.2 M NaCl, 10% (w/v) PEG 8000; Saccharomyces cerevisiae [Ling 2012a]
- crystal structure, PDB code 1EVL, at 1.55 A resolution used for reaction mechanism analysis and molecular modeling; Escherichia coli [Zurek 2004]
- crystallized by the hanging-drop vapour diffusion method; Aeropyrum pernix, Sulfurisphaera tokodaii [Shimizu 2008]
- crystallized by the hanging-drop vapour diffusion method. Diffraction data are collected and the structure of a selenomethionine-labelled Aeropyrum pernix type-1 ThrRS crystal is solved using the multiple anomalous dispersion method; Aeropyrum pernix [Shimizu 2008]
- enzyme complexed with ATP and threonine and complexed with substrate analogue 5'-O-(N-(L-threonyl)-sulfamoyl)adenosine, hanging drop method, 15 mg/ml protein in 20 mM HEPES, pH 7.2, 2 mM MgCl2, 100 mM KCl, in a 1:1:1 mixture with ligand solution containing 10 mM MgCl2, 10 mM ATP or 1 mM Thr-AMS, and well solution containing 50 mM Tris-HCl, pH 7.5-8.5, PEG 8000 12-14% w/v, and ammonium acetate or potassium chloride in the range 0.2-0.4 M, 2-3 days at 4°C, X-ray diffraction structure determination at resolution 2.8-3.2 A, structure analysis, modeling; Staphylococcus aureus [Torres-Larios 2003]
- enzyme core DELTAN complexed with the essential operator domain mRNA, precipitation with 1.9 M ammonum sulfate in sodium cacodylate, pH 6.6, 4°C from solution containing 0.088 mM enzyme mutant DELTAN, 0.2 mM operator mRNA domain 2, 10 mM MgCl2, 10 mM substrate analogue 5'-O-(N-(L-threonyl)-sulfamoyl)adenosine, crystals are soaked in 25% v/v glycerol, X-ray diffraction structure determination at 3.6 A resolution and structure analysis; Escherichia coli [Torres-Larios 2002]
- enzyme in complex with tRNAThr, hanging drop method, pH 6.5, solution containing ammonium acetate, ATP, and PEG 4000 as precipitant, X-ray diffraction structure determination at 2.9 A resolution and analysis; Escherichia coli [Sankaranarayanan 1999]
- enzyme overproduced in Escherichia coli; Thermus thermophilus [Cura 1995, Garber 1990]
- hanging drop vapor diffusion method, using 12% (w/v) PEG 4000, 21% (v/v) 2-methyl-2,4-pentanediol, and 0.1 M sodium citrate, pH 5.9; Escherichia coli, Yersinia pestis, Burkholderia thailandensis, Homo sapiens [Teng 2013]
- lamdaN-threonine-tRNA ligase complexed with Ser-AMS, X-ray diffraction structure determination at 1.65 A resolution and analysis; Escherichia coli [Dock-Bregeon 2000]
- purified recombinant D-aminoacyl-tRNA deacylase-like domain with bound Ser3AA, hanging drop vapor diffusion method, mixing of equal volumes of protein, ligand and reservoir solution, crystallization from 0.2 M (NH4)2SO4, 0.1 M sodium cacodylate, pH 6.5, and 30% PEG 8000 and 0.1 M HEPES, pH 7.0, and 25% PEG 3350, purified recombinant D-aminoacyl-tRNA deacylase-like domain with bound SerAMS, using 0.1 M Bis-Tris, pH 6.5, and 25% PEG 3350, and the serine Pab-NTDL-serine cocrystals from 0.1 M HEPES pH 7.0 and 25% PEG 8000, X-ray diffraction structure determination and analysis at 1.86-2.25 A resolution, overview; Pyrococcus abyssi [Hussain 2006]
- purified recombinant N-terminal part of the enzyme, i.e. N1 and N2 domains comprising residues 1-65 and 66-225 in one fragment, X-ray diffraction structure determination and analysis at 1.5 A resolution, structure modeling; Escherichia coli [Dock-Bregeon 2004]
- purified ultrafiltrated recombinant residues 1-183, hanging drop vapour diffusion method, protein solution, containing 50 mM Tris-HCl, pH 7.5, and 50 mM NaCl, drops of varying volumes against 0.75 ml reservoir solution, at room temperature or at 4°C, preliminary X-ray diffraction for structure determination at 1.95 A resolution; Pyrococcus abyssi [Dwivedi 2004]
- the structure of ApThrRS-1 is determined at 2.3 A resolution; Aeropyrum pernix [Shimizu 2009]
- X-ray structure determination at 2.9 A resolution, structure analysis of the wild-type enzyme and truncated mutant lamdaN in complex with L-threonine and L-serine; Escherichia coli [Sankaranarayanan 2000]

Cloning:
- deletion constructs of the ThrRS-dual targeting peptide, ThrRS-dTP, are generated, consisting of amino acid residues 1-50, 1-60, or 24-68, ligated into the pCR Blunt II TOPO vector as a fusion protein with GFP located C-terminally, for a GST-ThrRS-dTP(1-60) construct the vector pGEX-6P-2 is used; Arabidopsis thaliana [Berglund 2009]
- DNA and amino acid sequence determination of residues 1-183, expression in Escherichia coli strain BL21(DE3); Pyrococcus abyssi [Dwivedi 2004]
- DNA and amino avid sequence analysis; Methanosarcina mazei [Rigden 2004]
- DNA sequence analysis; Aeropyrum pernix [Nagaoka 2003]
- expressed in Escherichia coli BL21-Codon plus cells; Saccharomyces cerevisiae [Ling 2012b]
- expressed in Escherichia coli Rosetta pLysS cells; Saccharomyces cerevisiae [Ling 2012a]
- expression of His-tagged enzyme in an enzyme-deficient Escherichia coli mutant, complementation analysis; Saccharolobus solfataricus, Methanocaldococcus jannaschii, Archaeoglobus fulgidus, Halobacterium sp. [Ruan 2005]
- expression of His-tagged ThrRS; Escherichia coli [Minajigi 2011]
- expression of His-tagged wild-type and mutant enzyme in an enzyme-deficient Escherichia coli mutant, complementation analysis; Escherichia coli [Ruan 2005]
- expression of non-tagged N1 and N2 domains comprising residues 1-65 and 66-225 in one fragment in strain BL21; Escherichia coli [Dock-Bregeon 2004]
- for expression in Escherichia coli cells; Aeropyrum pernix [Shimizu 2009]
- gene LAS, map based cloning of LAS allele, a mapping population is derived from heterozygous plants (LAS/las) crossed with japonica cv. Nipponbare, quantitative real-time RT-PCR expression analysis. The LAS locus is mapped to the short arm of chromosome 2 to a 134 kb genomic DNA region; Oryza sativa Indica Group [Zhang 2017]
- gene MST1, recombinant expression in Escherichia coli strain BL21(DE3); Saccharomyces cerevisiae [Zhou 2014]
- gene tars, quantitative real-time PCR expression analysis; Danio rerio [Cao 2016]
- gene thrS, expression of wild-type and mutant enzymes in Escherichia coli strain BL21; Saccharolobus solfataricus, Methanocaldococcus jannaschii [Korencic 2004]
- gene thrS, sequence comparisons, recombinant expression of His-tagged wild-type and mutant enzymes in Escherichia coli strain BL21(DE3); Escherichia coli [Li 2014]
- gene thrS, sequence comparisons, recombinant expression of wild-type and mutant enzymes in Escherichia coli strain BL21(DE3); Escherichia coli, Mesomycoplasma mobile [Zhou 2016]
- gene thrS, sequence comparisons, recombinant expression of wild-type enzyme in Escherichia coli strain BL21(DE3); Mycoplasma capricolum [Zhou 2016]
- overexpression in Escherichia coli; Staphylococcus aureus [Torres-Larios 2003]
- overexpression in strain IBPC6881 as His-tagged enzyme; Escherichia coli [Bovee 2003]
- overexpression of His-tagged mutant enzymes; Escherichia coli K-12 [Caillet 2007]
- overexpression of His-tagged wild-type and mutant D-aminoacyl-tRNA deacylase-like domains in Escherichia coli strain BL21(DE3), mutant M129K is located in inclusion bodies; Pyrococcus abyssi [Hussain 2006]
- overexpression of wild-type and mutants in the null mutant strain; Escherichia coli [Caillet 2003]
- the two types of ThrRS from the crenarchaea Aeropyrum pernix and Sulfolobus tokodaii are overexpressed in Eschericha coli; Aeropyrum pernix, Sulfurisphaera tokodaii [Shimizu 2008]

References:
[Walker 1983] Walker, E.J.; Treacy, G.B.; Jeffrey, P.D. Molecular weights of mitochondrial and cytoplasmic aminoacyl-tRNA synthetases of beef liver and their complexes (1983), Biochemistry, 22, 1934-1941.
[Zheltonosova 1994] Zheltonosova, J.; Melnikova, E.; Garber, M.; Reinbolt, J.; Kern, D.; Ehresmann, C.; Ehresmann, B. Threonyl-tRNA synthetase from Thermus thermophilus. Purification and some structural and kinetic properties (1994), Biochimie, 76, 71-77.
[Cura 1995] Cura, V.; Kern, D.; Mitschler, A.; Moras, D. Crystallization of threonyl-tRNA synthetase from Thermus thermophilus and preliminary crystallographic data (1995), FEBS Lett., 374, 110-112.
[Cruzen 1991] Cruzen, M.E.; Arfin, S.M. Nucleotide and deduced amino acid sequence of human threonyl-tRNA synthetase reveals extensive homology to the Escherichia coli and yeast enzymes (1991), J. Biol. Chem., 266, 9919-9923.
[Garber 1990] Garber, M.B.; Yaremchuk, A.D.; Tukalo, M.A.; Egorova, S.P.; Fomenkova, N.P.; Nikonov, S.V. Crystals of threonyl-tRNA synthetase from Thermus thermophilus (1990), J. Mol. Biol., 214, 819-820.
[Paetz 1973] Paetz, W.; Nass, G. Biochemical and immunological characterization of threonyl-tRNA synthetase of two borrelidin-resistant mutants of Escherichia coli K12 (1973), Eur. J. Biochem., 35, 331-337.
[Hennecke 1977] Hennecke, H.; B`ck, A.; Thomale, J.; Nass, G. Threonyl-transfer ribonucleic acid synthetase from Escherichia coli. Subunit structure and genetic analysis of the structural gene by means of a mutated enzyme and of a specialized transducing lambda bacteriophage (1977), J. Bacteriol., 131, 943-950.
[Yamada 1978] Yamada, H. Rapid purification of threonyl-tRNA synthetase from Saccharomyces carlsbergensis by affinity elution from phosphocellulose (1978), J. Biochem., 83, 1583-1589.
[Dignam 1980] Dignam, J.D.; Rhodes, D.G.; Deutscher, M.P. Purification and structural characterization of rat liver threonyl transfer ribonucleic acid synthetase (1980), Biochemistry, 19, 4978-4984.
[Fedorov 1987] Fedorov, A.N.; Ovchinnikov, L.P. Interaction of eukaryotic threonyl-tRNA synthetase with high-Mr RNAs and tRNAThr (1987), Eur. J. Biochem., 169, 185-191.
[Bovee 2003] Bovee, M.L.; Pierce, M.A.; Francklyn, C.S. Induced fit and kinetic mechanism of adenylation catalyzed by Escherichia coli threonyl-tRNA synthetase (2003), Biochemistry, 42, 15102-15113.
[Dock-Bregeon 2000] Dock-Bregeon, A.; Sankaranarayanan, R.; Romby, P.; Caillet, J.; Springer, M.; Rees, B.; Francklyn, C.S.; Ehresmann, C.; Moras, D. Transfer RNA-mediated editing in threonyl-tRNA synthetase. The class II solution to the double discrimination problem (2000), Cell, 103, 877-884.
[Sankaranarayanan 1999] Sankaranarayanan, R.; Dock-Bregeon, A.C.; Romby, P.; Caillet, J.; Springer, M.; Rees, B.; Ehresmann, C.; Ehresmann, B.; Moras, D. The structure of threonyl-tRNA synthetase-tRNA(Thr) complex enlightens its repressor activity and reveals an essential zinc ion in the active site (1999), Cell, 97, 371-381.
[Nathanson 2000] Nathanson, L.; Deutscher, M.P. Active aminoacyl-tRNA synthetases are present in nuclei as a high molecular weight multienzyme complex (2000), J. Biol. Chem., 275, 31559-31562.
[Torres-Larios 2003] Torres-Larios, A.; Sankaranarayanan, R.; Rees, B.; Dock-Bregeon, A.C.; Moras, D. Conformational movements and cooperativity upon amino acid, ATP and tRNA binding in threonyl-tRNA synthetase (2003), J. Mol. Biol., 331, 201-211.
[Caillet 2003] Caillet, J.; Nogueira, T.; Masquida, B.; Winter, F.; Graffe, M.; Dock-Bregeon, A.C.; Torres-Larios, A.; Sankaranarayanan, R.; Westhof, E.; Ehresmann, B.; Ehresmann, C.; Romby, P.; Springer, M. The modular structure of Escherichia coli threonyl-tRNA synthetase as both an enzyme and a regulator of gene expression (2003), Mol. Microbiol., 47, 961-974.
[Sankaranarayanan 2000] Sankaranarayanan, R.; Dock-Bregeon, A.C.; Rees, B.; Bovee, M.; Caillet, J.; Romby, P.; Francklyn, C.S.; Moras, D. Zinc ion mediated amino acid discrimination by threonyl-tRNA synthetase (2000), Nat. Struct. Biol., 7, 461-465.
[Torres-Larios 2002] Torres-Larios, A.; Dock-Bregeon, A.C.; Romby, P.; Rees, B.; Sankaranarayanan, R.; Caillet, J.; Springer, M.; Ehresmann, C.; Ehresmann, B.; Moras, D. Structural basis of translational control by Escherichia coli threonyl tRNA synthetase (2002), Nat. Struct. Biol., 9, 343-347.
[Nagaoka 2003] Nagaoka, Y.; Ishikura, K.; Kuno, A.; Hasegawa, T. Evolution and tRNA recognition of threonyl-tRNA synthetase from an extreme thermophilic archaeon, Aeropyrum pernix K1 (2003), Viva Orig., 31, 62-70.
[Dwivedi 2004] Dwivedi, S.; Kruparani, S.P.; Sankaranarayanan, R. Cloning, expression, purification, crystallization and preliminary X-ray crystallographic investigations of a unique editing domain from archaebacteria (2004), Acta Crystallogr. Sect. D, 60, 1662-1664.
[Ruan 2005] Ruan, B.; Bovee, M.L.; Sacher, M.; Stathopoulos, C.; Poralla, K.; Francklyn, C.S.; Soll, D. A unique hydrophobic cluster near the active site contributes to differences in borrelidin inhibition among threonyl-tRNA synthetases (2005), J. Biol. Chem., 280, 571-577.
[Dock-Bregeon 2004] Dock-Bregeon, A.C.; Rees, B.; Torres-Larios, A.; Bey, G.; Caillet, J.; Moras, D. Achieving error-free translation; the mechanism of proofreading of threonyl-tRNA synthetase at atomic resolution (2004), Mol. Cell, 16, 375-386.
[Korencic 2004] Korencic, D.; Ahel, I.; Schelert, J.; Sacher, M.; Ruan, B.; Stathopoulos, C.; Blum, P.; Ibba, M.; Soll, D. A freestanding proofreading domain is required for protein synthesis quality control in archaea (2004), Proc. Natl. Acad. Sci. USA, 101, 10260-10265.
[Rigden 2004] Rigden, D.J. Archaea recruited D-Tyr-tRNATyr deacylase for editing in Thr-tRNA synthetase (2004), RNA, 10, 1845-1851.
[Zurek 2004] Zurek, J.; Bowman, A.L.; Sokalski, W.A.; Mulholland, A.J. MM and QM/MM modeling of threonyl-tRNA synthetase: model testing and simulations (2004), Struct. Chem., 15, 405-414.
[Hussain 2006] Hussain, T.; Kruparani, S.P.; Pal, B.; Dock-Bregeon, A.C.; Dwivedi, S.; Shekar, M.R.; Sureshbabu, K.; Sankaranarayanan, R. Post-transfer editing mechanism of a D-aminoacyl-tRNA deacylase-like domain in threonyl-tRNA synthetase from archaea (2006), EMBO J., 25, 4152-4162.
[Caillet 2007] Caillet, J.; Graffe, M.; Eyermann, F.; Romby, P.; Springer, M. Mutations in residues involved in zinc binding in the catalytic site of Escherichia coli threonyl-tRNA synthetase confer a dominant lethal phenotype (2007), J. Bacteriol., 189, 6839-6848.
[Shimizu 2008] Shimizu, S.; Juan, E.C.; Miyashita, Y.I.; Sato, Y.; Hoque, M.M.; Suzuki, K.; Yogiashi, M.; Tsunoda, M.; Dock-Bregeon, A.C.; Moras, D.; Sekiguchi, T.; Takenaka, A. Crystallization and preliminary crystallographic studies of putative threonyl-tRNA synthetases from Aeropyrum pernix and Sulfolobus tokodaii (2008), Acta Crystallogr. Sect. F, 64, 903-910.
[Shimizu 2009] Shimizu, S.; Juan, E.C.; Sato, Y.; Miyashita, Y.; Hoque, M.M.; Suzuki, K.; Sagara, T.; Tsunoda, M.; Sekiguchi, T.; Dock-Bregeon, A.C.; Moras, D.; Takenaka, A. Two complementary enzymes for threonylation of tRNA in crenarchaeota: crystal structure of Aeropyrum pernix threonyl-tRNA synthetase lacking a cis-editing domain (2009), J. Mol. Biol., 394, 286-296.
[Berglund 2009] Berglund, A.K.; Spanning, E.; Biverstahl, H.; Maddalo, G.; Tellgren-Roth, C.; Maeler, L.; Glaser, E. Dual targeting to mitochondria and chloroplasts: Characterization of Thr-tRNA synthetase targeting peptide (2009), Mol. Plant, 2, 1298-1309.
[Minajigi 2011] Minajigi, A.; Deng, B.; Francklyn, C.S. Fidelity escape by the unnatural amino acid beta-hydroxynorvaline: an efficient substrate for Escherichia coli threonyl-tRNA synthetase with toxic effects on growth (2011), Biochemistry, 50, 1101-1109.
[Minajigi 2010] Minajigi, A.; Francklyn, C.S. Aminoacyl transfer rate dictates choice of editing pathway in threonyl-tRNA synthetase (2010), J. Biol. Chem., 285, 23810-23817.
[Su 2011] Su, D.; Lieberman, A.; Lang, B.F.; Simonovic, M.; Soell, D.; Ling, J. An unusual tRNAThr derived from tRNAHis reassigns in yeast mitochondria the CUN codons to threonine (2011), Nucleic Acids Res., 39, 4866-4874.
[Ling 2010] Ling, J.; Soell, D. Severe oxidative stress induces protein mistranslation through impairment of an aminoacyl-tRNA synthetase editing site (2010), Proc. Natl. Acad. Sci. USA, 107, 4028-4033.
[Ling 2012a] Ling, J.; Peterson, K.M.; Simonovic, I.; Soell, D.; Simonovic, M. The mechanism of pre-transfer editing in yeast mitochondrial threonyl-tRNA synthetase (2012), J. Biol. Chem., 287, 28518-28525.
[Teng 2013] Teng, M.; Hilgers, M.T.; Cunningham, M.L.; Borchardt, A.; Locke, J.B.; Abraham, S.; Haley, G.; Kwan, B.P.; Hall, C.; Hough, G.W.; Shaw, K.J.; Finn, J. Identification of bacteria-selective threonyl-tRNA synthetase substrate inhibitors by structure-based design (2013), J. Med. Chem., 56, 1748-1760.
[Ling 2012b] Ling, J.; Peterson, K.M.; Simonovic, I.; Cho, C.; Soell, D.; Simonovic, M. Yeast mitochondrial threonyl-tRNA synthetase recognizes tRNA isoacceptors by distinct mechanisms and promotes CUN codon reassignment (2012), Proc. Natl. Acad. Sci. USA, 109, 3281-3286.
[Li 2014] Li, M.; Zhang, J.; Liu, C.; Fang, B.; Wang, X.; Xiang, W. Identification of borrelidin binding site on threonyl-tRNA synthetase (2014), Biochem. Biophys. Res. Commun., 451, 485-490 .
[Cao 2016] Cao, Z.; Wang, H.; Mao, X.; Luo, L. Noncanonical function of threonyl-tRNA synthetase regulates vascular development in zebrafish (2016), Biochem. Biophys. Res. Commun., 473, 67-72 .
[Li 2016] Li, M.; Wen, F.; Zhao, S.; Wang, P.; Li, S.; Zhang, Y.; Zheng, N.; Wang, J. Exploring the molecular basis for binding of inhibitors by threonyl-tRNA synthetase from Brucella abortus A virtual screening study (2016), Int. J. Mol. Sci., 17, E1078 .
[Zhou 2016] Zhou, X.L.; Chen, Y.; Fang, Z.P.; Ruan, Z.R.; Wang, Y.; Liu, R.J.; Xue, M.Q.; Wang, E.D. Translational quality control by bacterial threonyl-tRNA synthetases (2016), J. Biol. Chem., 291, 21208-21221 .
[Dutta 2018] Dutta, S.; Nandi, N. Classical molecular dynamics simulation of seryl tRNA synthetase and threonyl tRNA synthetase bound with tRNA and aminoacyl adenylate (2018), J. Biomol. Struct. Dyn., 2018, 1-23 .
[Zhou 2014] Zhou, X.L.; Ruan, Z.R.; Wang, M.; Fang, Z.P.; Wang, Y.; Chen, Y.; Liu, R.J.; Eriani, G.; Wang, E.D. A minimalist mitochondrial threonyl-tRNA synthetase exhibits tRNA-isoacceptor specificity during proofreading (2014), Nucleic Acids Res., 42, 13873-13886 .
[Wu 2014] Wu, J.; Fan, Y.; Ling, J. Mechanism of oxidant-induced mistranslation by threonyl-tRNA synthetase (2014), Nucleic Acids Res., 42, 6523-6531 .
[Zhang 2017] Zhang, Y.Y.; Hao, Y.Y.; Wang, Y.H.; Wang, C.M.; Wang, Y.L.; Long, W.H.; Wang, D.; Liu, X.; Jiang, L.; Wan, J.M. Lethal albinic seedling, encoding a threonyl-tRNA synthetase, is involved in development of plastid protein synthesis system in rice (2017), Plant Cell Rep., 36, 1053-1064 .